L-histidine biosynthesis in Bradyrhizobium diazoefficiens (strain JCM 10833 / BCRC 13528 / IAM 13628 / NBRC 14792 / USDA 110)

Class: Amino-acid biosynthesis

Sub-pathway: L-histidine from 5-phospho-alpha-D-ribose 1-diphosphate
Step 1 of 9: ATP phosphoribosyltransferase, gene hisG (blr7525), UniProt Q89DB4, EC 2.4.2.17
  1-(5-phospho-beta-D-ribosyl)-ATP + diphosphate = 5-phospho-alpha-D-ribose 1-diphosphate + ATP [RHEA:18473]
  Cofactors: Mg(2+)
  Regulation: Feedback inhibited by histidine.
  Location: Cytoplasm
  Function: Catalyzes the condensation of ATP and 5-phosphoribose 1-diphosphate to form N'-(5'-phosphoribosyl)-ATP (PR-ATP). Has a crucial role in the pathway because the rate of histidine biosynthesis seems to be controlled primarily by regulation of HisG enzymatic activity.
  Evidence for the pathway: by sequence model
Step 2 of 9: Phosphoribosyl-ATP pyrophosphatase 1, gene hisE1 (blr0655), UniProt Q89WM3, EC 3.6.1.31
  1-(5-phospho-beta-D-ribosyl)-ATP + H2O = 1-(5-phospho-beta-D-ribosyl)-5'-AMP + diphosphate + H(+) [RHEA:22828]
  Location: Cytoplasm
Step 2 of 9: Phosphoribosyl-ATP pyrophosphatase 2, gene hisE2 (blr1323), UniProt Q938W0, EC 3.6.1.31
  1-(5-phospho-beta-D-ribosyl)-ATP + H2O = 1-(5-phospho-beta-D-ribosyl)-5'-AMP + diphosphate + H(+) [RHEA:22828]
  Location: Cytoplasm
Step 3 of 9: Phosphoribosyl-AMP cyclohydrolase, gene hisI (bll5521), UniProt Q89IW3, EC 3.5.4.19
  1-(5-phospho-beta-D-ribosyl)-5'-AMP + H2O = 1-(5-phospho-beta-D-ribosyl)-5-[(5-phospho-beta-D-ribosylamino)methylideneamino]imidazole-4-carboxamide [RHEA:20049]
  Cofactors: Mg(2+), Zn(2+)
  Location: Cytoplasm
  Function: Catalyzes the hydrolysis of the adenine ring of phosphoribosyl-AMP.
  Evidence for the pathway: by sequence model
Step 4 of 9: 1-(5-phosphoribosyl)-5-[(5-phosphoribosylamino)methylideneamino] imidazole-4-carboxamide isomerase, gene hisA (blr0653), UniProt Q89WM5, EC 5.3.1.16
  1-(5-phospho-beta-D-ribosyl)-5-[(5-phospho-beta-D-ribosylamino)methylideneamino]imidazole-4-carboxamide = 5-[(5-phospho-1-deoxy-D-ribulos-1-ylimino)methylamino]-1-(5-phospho-beta-D-ribosyl)imidazole-4-carboxamide [RHEA:15469]
  Location: Cytoplasm
  Evidence for the pathway: by sequence model
Step 5 of 9: Imidazole glycerol phosphate synthase subunit HisF, gene hisF (blr0654), UniProt Q89WM4, EC 4.3.2.10
  5-[(5-phospho-1-deoxy-D-ribulos-1-ylimino)methylamino]-1-(5-phospho-beta-D-ribosyl)imidazole-4-carboxamide + L-glutamine = D-erythro-1-(imidazol-4-yl)glycerol 3-phosphate + 5-amino-1-(5-phospho-beta-D-ribosyl)imidazole-4-carboxamide + L-glutamate + H(+) [RHEA:24793]
  Location: Cytoplasm
  Function: IGPS catalyzes the conversion of PRFAR and glutamine to IGP, AICAR and glutamate. The HisF subunit catalyzes the cyclization activity that produces IGP and AICAR from PRFAR using the ammonia provided by the HisH subunit.
  Evidence for the pathway: by sequence model
Step 5 of 9: Imidazole glycerol phosphate synthase subunit HisH, gene hisH (blr0652), UniProt Q89WM6, EC 4.3.2.10, 3.5.1.2
  5-[(5-phospho-1-deoxy-D-ribulos-1-ylimino)methylamino]-1-(5-phospho-beta-D-ribosyl)imidazole-4-carboxamide + L-glutamine = D-erythro-1-(imidazol-4-yl)glycerol 3-phosphate + 5-amino-1-(5-phospho-beta-D-ribosyl)imidazole-4-carboxamide + L-glutamate + H(+) [RHEA:24793]
  L-glutamine + H2O = L-glutamate + NH4(+) [RHEA:15889]
  Location: Cytoplasm
  Evidence for the pathway: by sequence model
Step 6 of 9: Imidazoleglycerol-phosphate dehydratase, gene hisB (blr0650), UniProt Q89WM8, EC 4.2.1.19
  D-erythro-1-(imidazol-4-yl)glycerol 3-phosphate = 3-(imidazol-4-yl)-2-oxopropyl phosphate + H2O [RHEA:11040]
  Location: Cytoplasm
  Evidence for the pathway: by sequence model
Step 7 of 9: Histidinol-phosphate aminotransferase 1, gene hisC1 (blr6225), UniProt Q89GX0, EC 2.6.1.9
  L-histidinol phosphate + 2-oxoglutarate = 3-(imidazol-4-yl)-2-oxopropyl phosphate + L-glutamate [RHEA:23744]
  Cofactors: pyridoxal 5'-phosphate
Step 7 of 9: Histidinol-phosphate aminotransferase 2, gene hisC2 (bll1397), UniProt Q89UL9, EC 2.6.1.9
  L-histidinol phosphate + 2-oxoglutarate = 3-(imidazol-4-yl)-2-oxopropyl phosphate + L-glutamate [RHEA:23744]
  Cofactors: pyridoxal 5'-phosphate
Step 9 of 9: Histidinol dehydrogenase, gene hisD (blr1256), UniProt P59397, EC 1.1.1.23
  L-histidinol + 2 NAD(+) + H2O = L-histidine + 2 NADH + 3 H(+) [RHEA:20641]
  Cofactors: Zn(2+)
  Evidence for the pathway: by sequence model
